CTF18-CTF8-DCC1 complex
Homo sapiens, CORUM

This complex is required for sister chromatid cohesion and loads proliferating cell nuclear antigen onto DNA (PMID:12930902).

Functions: nucleus; cell cycle; chromosome segregation
Cell line: HeLa cells
Purification: coimmunoprecipitation
Reference: PMID 12766176

Subunits (3):
- DSCC1 (DNA replication and sister chromatid cohesion 1): Sister chromatid cohesion protein DCC1
- CHTF8 (chromosome transmission fidelity factor 8): Chromosome transmission fidelity protein 8 homolog
- CHTF18 (chromosome transmission fidelity factor 18): Chromosome transmission fidelity protein 18 homolog
